Organism: Mus musculus
Source: miRTarBase
Content: experimentally tested microRNA to target interactions; genes are those of the organism named

Weak evidence from HITS-CLIP聽, PMID 24038734 (2):
- Hmox1 (heme oxygenase 1)
- Tnfrsf10b (tumor necrosis factor receptor superfamily, member 10b)

microRNA: hsa-miR-7515
